Regulated entity: F2R
Type: protein
Organism: Homo sapiens
Identifier: P25116
Protein name: Proteinase-activated receptor 1

Curated causal relations that act on it:
1. F2 (Prothrombin) up-regulates F2R by binding.
  Evidence (PMID 23450633; Homo sapiens, breast cancer cell, prostate gland cancer cell, melanoma cell): Thrombin, actin through par1 promotes tumor cell proliferation, migration and contributes to the metastatic potenital of breast, prostate, gastrointestinal cancers and melanoma.
2. PAR-1 (Protease-Activated Receptor) Selective Activating Peptide (small molecule) up-regulates the activity of F2R by chemical activation.
  Evidence (PMID 31160049; Homo sapiens, HEK-293A cell; Ligand-GPCR dataset): Here we systematically quantified ligand-induced interactions between 148 GPCRs and all 11 unique G alpha subunit C-termini. For each receptor, we probed chimeric G alpha subunit activation via a transforming growth factor-alpha (TGF alpha) shedding response in HEK293 cells lacking endogenous Gq/11- and G12/13- signaling.   We defined positive coupling if any member of the subfamily scored LogRAi ≥ -1 and negative coupling if all of the members scored LogRAi < -1 (Figure 3A-B). ROC analysis gives AUC = 0.78 (Figure S4A) when considering high-confidence known coupling data and suggested a threshold of LogRAi ≥ -1.0 for defining true couplings.   The score associated to this interaction has a LogRAi ≥ -1.0.
3. CAPN1 (Calpain-1 catalytic subunit) up-regulates the activity of F2R by cleavage at Lys32 (RARRPESkATNATLD).
  Evidence (PMID 10978167; in vitro): PAR1E and PAR2E (10 microM) were incubated in the presence of the different proteases   The enzymes were used at the following concentrations: 0.5 unit/mL thrombin, 2.5 nM trypsin, 20 nM plasmin, 20 nM cathepsin G, 20 nM elastase, 20 nM proteinase 3, and 2 units/mL calpain I and II Protease-activated receptors (PARs) mediate cell activation after proteolytic cleavage of their extracellular amino terminus. Protease-activated receptors (PARs) mediate cell activation after proteolytic cleavage of their extracellular amino terminus. Protease-activated receptors (PARs) mediate cell activation after proteolytic cleavage of their extracellular amino terminus
4. CTSG (Cathepsin G) up-regulates the activity of F2R by cleavage at Arg41 (TNATLDPrSFLLRNP).
  Evidence (PMID 10978167; in vitro): PAR1E and PAR2E (10 microM) were incubated in the presence of the different proteases   The enzymes were used at the following concentrations: 0.5 unit/mL thrombin, 2.5 nM trypsin, 20 nM plasmin, 20 nM cathepsin G, 20 nM elastase, 20 nM proteinase 3, and 2 units/mL calpain I and II Protease-activated receptors (PARs) mediate cell activation after proteolytic cleavage of their extracellular amino terminus. Protease-activated receptors (PARs) mediate cell activation after proteolytic cleavage of their extracellular amino terminus. Arg41-Ser42 activation site
5. ELANE (Neutrophil elastase) up-regulates the activity of F2R by cleavage at Ala36 (PESKATNaTLDPRSF).
  Evidence (PMID 10978167; in vitro): PAR1E and PAR2E (10 microM) were incubated in the presence of the different proteases   The enzymes were used at the following concentrations: 0.5 unit/mL thrombin, 2.5 nM trypsin, 20 nM plasmin, 20 nM cathepsin G, 20 nM elastase, 20 nM proteinase 3, and 2 units/mL calpain I and II Protease-activated receptors (PARs) mediate cell activation after proteolytic cleavage of their extracellular amino terminus. Protease-activated receptors (PARs) mediate cell activation after proteolytic cleavage of their extracellular amino terminus. Protease-activated receptors (PARs) mediate cell activation after proteolytic cleavage of their extracellular amino terminus
6. F2 (Prothrombin) up-regulates F2R by cleavage.
  Evidence (PMID 22972936; Homo sapiens; Thrombin acts on protease-activated receptors (PARs), a subfamily of G protein-coupled receptors (GPCR) that participate in a variety of biological process, including chemokine and cytokine release, tissue remodeling, inflammation, proliferation, and angiogenesis.): The par1 receptor subtype is activated when the n terminus is proteolytically cleaved by the serine protease thrombin, resulting in an irreversible activation of the receptor. Thrombin activates platelets by binding and cleaving protease-activated receptors 1 and 4 (par1 and par4).
7. F2 (Prothrombin) up-regulates the activity of F2R by cleavage at Arg25 (PLLSARTrARRPESK), Arg41 (TNATLDPrSFLLRNP).
  Evidence (PMID 10978167; in vitro): PAR1E and PAR2E (10 microM) were incubated in the presence of the different proteases   The enzymes were used at the following concentrations: 0.5 unit/mL thrombin, 2.5 nM trypsin, 20 nM plasmin, 20 nM cathepsin G, 20 nM elastase, 20 nM proteinase 3, and 2 units/mL calpain I and II Protease-activated receptors (PARs) mediate cell activation after proteolytic cleavage of their extracellular amino terminus. Protease-activated receptors (PARs) mediate cell activation after proteolytic cleavage of their extracellular amino terminus. Protease-activated receptors (PARs) mediate cell activation after proteolytic cleavage of their extracellular amino terminus
  Evidence (PMID 10978167; in vitro): Thrombin cleaved PAR1E at the Arg41-Ser42 activation site at concentrations known to induce cellular activation, supporting a native conformation of the recombinant polypeptide.
  Evidence (PMID 10978167; in vitro): Thrombin selectively cleaves PAR1, PAR3, and PAR4 to induce activation of platelets and vascular cells,
8. PLG (Plasminogen) up-regulates the activity of F2R by cleavage at Lys32 (RARRPESkATNATLD), Arg41 (TNATLDPrSFLLRNP).
  Evidence (PMID 10978167; in vitro): PAR1E and PAR2E (10 microM) were incubated in the presence of the different proteases   The enzymes were used at the following concentrations: 0.5 unit/mL thrombin, 2.5 nM trypsin, 20 nM plasmin, 20 nM cathepsin G, 20 nM elastase, 20 nM proteinase 3, and 2 units/mL calpain I and II Protease-activated receptors (PARs) mediate cell activation after proteolytic cleavage of their extracellular amino terminus. Protease-activated receptors (PARs) mediate cell activation after proteolytic cleavage of their extracellular amino terminus. Protease-activated receptors (PARs) mediate cell activation after proteolytic cleavage of their extracellular amino terminus
  Evidence (PMID 10978167; in vitro): Plasmin mediates the lysis of fibrin clots and could in different studies activate platelets or inhibit the responses induced by thrombin (41-43). Our study favors a net inactivating effect on PAR1 despite minor cleavage at Arg41, on the basis of preferential cleavage at positions Arg70 and Lys76, COOH-terminal to the Arg41-Ser42 activation site.
9. PRTN3 (Myeloblastin) up-regulates the activity of F2R by cleavage at Ala36 (PESKATNaTLDPRSF).
  Evidence (PMID 10978167; in vitro): PAR1E and PAR2E (10 microM) were incubated in the presence of the different proteases   The enzymes were used at the following concentrations: 0.5 unit/mL thrombin, 2.5 nM trypsin, 20 nM plasmin, 20 nM cathepsin G, 20 nM elastase, 20 nM proteinase 3, and 2 units/mL calpain I and II Protease-activated receptors (PARs) mediate cell activation after proteolytic cleavage of their extracellular amino terminus. Protease-activated receptors (PARs) mediate cell activation after proteolytic cleavage of their extracellular amino terminus. Protease-activated receptors (PARs) mediate cell activation after proteolytic cleavage of their extracellular amino terminus
10. STK11 (Serine/threonine-protein kinase STK11) up-regulates the activity of F2R by phosphorylation.
  Evidence (PMID 23271647; Homo sapiens): LKB1 phosphorylates PAR-1 at the T408 site xref . LKB1 thus positively regulates PAR-1 at the postsynapse.
11. vorapaxar (chemical) down-regulates the activity of F2R by chemical inhibition.
  Evidence (PMID 18447380; in vitro): The discovery of an exceptionally potent series of thrombin receptor (PAR-1) antagonists based on the natural product himbacine is described.
12. CAPN1 (Calpain-1 catalytic subunit) down-regulates the activity of F2R by cleavage at Lys76 (YRLVSINkSSPLQKQ).
  Evidence (PMID 10978167; in vitro): PAR1E and PAR2E (10 microM) were incubated in the presence of the different proteases   The enzymes were used at the following concentrations: 0.5 unit/mL thrombin, 2.5 nM trypsin, 20 nM plasmin, 20 nM cathepsin G, 20 nM elastase, 20 nM proteinase 3, and 2 units/mL calpain I and II Protease-activated receptors (PARs) mediate cell activation after proteolytic cleavage of their extracellular amino terminus. Protease-activated receptors (PARs) mediate cell activation after proteolytic cleavage of their extracellular amino terminus. Plasmin, calpain and leukocyte elastase, cathepsin G, and proteinase 3 cleaved at multiple sites and would be expected to disable PAR1 by cleaving COOH-terminal to the activation site.
13. CTSG (Cathepsin G) down-regulates the activity of F2R by cleavage at Phe55 (PNDKYEPfWEDEEKN), Tyr69 (NESGLTEyRLVSINK), Phe43 (ATLDPRSfLLRNPND).
  Evidence (PMID 10978167; in vitro): PAR1E and PAR2E (10 microM) were incubated in the presence of the different proteases   The enzymes were used at the following concentrations: 0.5 unit/mL thrombin, 2.5 nM trypsin, 20 nM plasmin, 20 nM cathepsin G, 20 nM elastase, 20 nM proteinase 3, and 2 units/mL calpain I and II Protease-activated receptors (PARs) mediate cell activation after proteolytic cleavage of their extracellular amino terminus. Protease-activated receptors (PARs) mediate cell activation after proteolytic cleavage of their extracellular amino terminus. Plasmin, calpain and leukocyte elastase, cathepsin G, and proteinase 3 cleaved at multiple sites and would be expected to disable PAR1 by cleaving COOH-terminal to the activation site.
14. ELANE (Neutrophil elastase) down-regulates the activity of F2R by cleavage at Ala86 (PLQKQLPaFISEDAS), Val72 (GLTEYRLvSINKSSP).
  Evidence (PMID 10978167; in vitro): PAR1E and PAR2E (10 microM) were incubated in the presence of the different proteases   The enzymes were used at the following concentrations: 0.5 unit/mL thrombin, 2.5 nM trypsin, 20 nM plasmin, 20 nM cathepsin G, 20 nM elastase, 20 nM proteinase 3, and 2 units/mL calpain I and II Protease-activated receptors (PARs) mediate cell activation after proteolytic cleavage of their extracellular amino terminus. Protease-activated receptors (PARs) mediate cell activation after proteolytic cleavage of their extracellular amino terminus. Plasmin, calpain and leukocyte elastase, cathepsin G, and proteinase 3 cleaved at multiple sites and would be expected to disable PAR1 by cleaving COOH-terminal to the activation site.
15. F2 (Prothrombin) down-regulates the activity of F2R by cleavage at Phe43 (ATLDPRSfLLRNPND).
  Evidence (PMID 10978167; in vitro): PAR1E and PAR2E (10 microM) were incubated in the presence of the different proteases   The enzymes were used at the following concentrations: 0.5 unit/mL thrombin, 2.5 nM trypsin, 20 nM plasmin, 20 nM cathepsin G, 20 nM elastase, 20 nM proteinase 3, and 2 units/mL calpain I and II Protease-activated receptors (PARs) mediate cell activation after proteolytic cleavage of their extracellular amino terminus. Protease-activated receptors (PARs) mediate cell activation after proteolytic cleavage of their extracellular amino terminus. Plasmin, calpain and leukocyte elastase, cathepsin G, and proteinase 3 cleaved at multiple sites and would be expected to disable PAR1 by cleaving COOH-terminal to the activation site.
16. PLG (Plasminogen) down-regulates the activity of F2R by cleavage at Lys76 (YRLVSINkSSPLQKQ), Arg70 (ESGLTEYrLVSINKS).
  Evidence (PMID 10978167; in vitro): Plasmin mediates the lysis of fibrin clots and could in different studies activate platelets or inhibit the responses induced by thrombin (41-43). Our study favors a net inactivating effect on PAR1 despite minor cleavage at Arg41, on the basis of preferential cleavage at positions Arg70 and Lys76, COOH-terminal to the Arg41-Ser42 activation site.
17. PRTN3 (Myeloblastin) down-regulates the activity of F2R by cleavage at Val72 (GLTEYRLvSINKSSP), Ala92 (PAFISEDaSGYLTSS), Pro48 (RSFLLRNpNDKYEPF), Pro54 (NPNDKYEpFWEDEEK).
  Evidence (PMID 10978167; in vitro): PAR1E and PAR2E (10 microM) were incubated in the presence of the different proteases   The enzymes were used at the following concentrations: 0.5 unit/mL thrombin, 2.5 nM trypsin, 20 nM plasmin, 20 nM cathepsin G, 20 nM elastase, 20 nM proteinase 3, and 2 units/mL calpain I and II Protease-activated receptors (PARs) mediate cell activation after proteolytic cleavage of their extracellular amino terminus. Protease-activated receptors (PARs) mediate cell activation after proteolytic cleavage of their extracellular amino terminus. Plasmin, calpain and leukocyte elastase, cathepsin G, and proteinase 3 cleaved at multiple sites and would be expected to disable PAR1 by cleaving COOH-terminal to the activation site.
18. BMX (Cytoplasmic tyrosine-protein kinase BMX) down-regulates the activity of F2R by phosphorylation at Tyr381 (ASSECQRyVYSILCC), Tyr383 (SECQRYVySILCCKE).
  Evidence (PMID 31910739; Homo sapiens): As shown in xref – xref , BMX overexpression increased PAR1-WT phosphorylation but had no effect on PAR1 Y 381 FY 383 F mutant, indicating that BMX phosphorylated PAR1 at Y 381 and Y 383 . Mechanically , BMX represses PAR1 signaling in ECs by promoting PAR1 phosphorylation and internalization .
19. TWIST1 (Twist-related protein 1) represses the expression of F2R by transcriptional regulation (indirect).
  Evidence (PMID 19051271; Homo sapiens, HGC-27 cell): we performed microarray analysis to compare the gene expression profiles in HGC-27 cells, with or without small interfering RNA (siRNA)-mediated depletion of TWIST. Our results showed that NF1, RAP1A, SRPX, RBL2, PFDN4, ILK, F2R, ERBB3, and MYB were up-regulated, whereas AKR1C2, FOS, GDF15, NR2F1, ATM, and CTPS were down-regulated after TWIST depletion
20. TWIST2 (Twist-related protein 2) represses the expression of F2R by transcriptional regulation (indirect).
  Evidence (PMID 19051271; Homo sapiens, HGC-27 cell): we performed microarray analysis to compare the gene expression profiles in HGC-27 cells, with or without small interfering RNA (siRNA)-mediated depletion of TWIST. Our results showed that NF1, RAP1A, SRPX, RBL2, PFDN4, ILK, F2R, ERBB3, and MYB were up-regulated, whereas AKR1C2, FOS, GDF15, NR2F1, ATM, and CTPS were down-regulated after TWIST depletion